# MPDZ
Organism: Homo sapiens
Identifier: O75970
Protein name: Multiple PDZ domain protein

Regulation collected from pathway and interaction resources:
- CAMK2A (Calcium/calmodulin-dependent protein kinase type II subunit alpha) acts on MPDZ [HPRD, PhosphoPoint; PMID 15312654]
- KIT (Mast/stem cell growth factor receptor Kit) acts on MPDZ [Cui2007, HPRD, Lit-BM-17, NetPath, PhosphoPoint, Wang; PMID 11018522]
- AR (Androgen receptor) regulates transcription of MPDZ [HTRIdb; PMID 20610535]
- Binding partners, no direction known: ABCA1 [HPRD, SPIKE; PMID 16192269, 17145710]; AMOT [HINT, KEGG; PMID 19615732, 24255178, 33961781]; HTR2A [DOMINO, SPIKE; PMID 11150294]; HTR2B [DOMINO, SPIKE; PMID 11150294]; HTR2C [BioGRID, DOMINO, HINT, HPRD, LMPID, Lit-BM-17, SPIKE; PMID 9537516, 11150294, 12682077]; MPDZ [HINT, HPRD; PMID 17384233, 11018522]; MYO3A [SPIKE; PMID 18973575]; OR2AG1 [IntAct, Lit-BM-17, SPIKE; PMID 19909339]; PALS1 [HINT, KEGG; PMID 24366813, 33961781]; PLEKHA1 [DOMINO, HINT, HPRD, IntAct, Lit-BM-17, SPIKE; PMID 11802782, 14516276]; PLEKHA2 [DOMINO, HINT, Lit-BM-17, SPIKE; PMID 14516276, 11802782, 33961781]; SSTR3 [DOMINO, Lit-BM-17, SPIKE; PMID 19071123]

Intercellular roles and location: adhesion, cell adhesion, intracellular, plasma membrane, tight junction
NetPath pathways: Kit Receptor